Organism: Candida auris B8441
Source: YEASTRACT+
Targets: 10 genes: 0 with DNA binding evidence, 10 with expression evidence, 0 with both
Sign: positive means that the factor raises the gene's expression

RT-qPCR - TF deletion (indirect evidence; PMID 38976759). Strain FDYC0194. Condition: YPG medium at 25°C for 6 days. Genes negatively regulated (10):
B9J08_002847, B9J08_003678, B9J08_004931, HGC1, UME6, B9J08_000397, B9J08_001164, B9J08_001484, B9J08_004590, B9J08_001615

Regulon: B9J08_003985 regulon
Systematic name: B9J08_003985
